MNXR166847: reaction in the MetaNetX namespace

Reaction: putrescine (MNXM118) + O2 (MNXM735438) = 1-pyrroline (MNXM1880) + NH4(+) (MNXM729302) + H2O2 (MNXM732620)
Mass and charge balanced.
Compounds:
- putrescine (MNXM118; chebi:326268), C4H14N2, charge 2, SMILES [NH3+]CCCC[NH3+]
- O2 (MNXM735438; chebi:15379), O2, charge 0, SMILES O=O
- 1-pyrroline (MNXM1880; chebi:36781), C4H8N, charge 1, SMILES C1=[NH+]CCC1
- NH4(+) (MNXM729302; chebi:28938), H4N, charge 1, SMILES [H][N+]([H])([H])[H]
- H2O2 (MNXM732620; chebi:16240), H2O2, charge 0, SMILES [H]OO[H]

The same reaction in each source database:
- Rhea 33247: putrescine + O2 = 1-pyrroline + H2O2 + NH4(+)
